Possible Homo sapiens genes, matched automatically to the figure's text: PAM, LRIT1, SHCBP1, CACFD1, LYST, TRIM44, PTPRF

Caption: Biosynthetic pathway diagram for differentially expressed genes (DEGs) encoding flavonoids in both pear fruit and flower organs
Paper: Integrated physiological and transcriptomic data revealed the cold-resistant mechanisms in reproductive organs of the ‘Jinguang’ pear cultivar. Mengying Sun, et al. Front Plant Sci. 2024;15(NA). PMC11830666, F6
Pathway figure: Integrated physiological and transcriptomic data revealed the cold-resistant mechanisms in reproductive organs of the ‘Jinguang’ pear cultivar
